Synthesis pathway of Perilla frutescens flavonoids and phenolic acids
Comprehensive Review of Perilla frutescens: Chemical Composition, Pharmacological Mechanisms, and Industrial Applications in Food and Health Products. Dandan Yi, et al. Foods. 2025 Apr;14(7). PMC11988686, F3

Synthesis pathway of Perilla frutescens flavonoids and phenolic acids. PAL, phenylalanine ammonia lyase; C4H, cinnamate 4-hydroxylase; 4CL, 4-coumarate-CoA ligase; COMT, caffeic acid 3-O-methyltransferases; CHS, chalcone synthase; CHI, chalcone isomerase; F3H, flavanone 3-hydroxylase; F3′H, flavonoid 3′-hydroxylase; FNSI, flavone synthasel, I; FLSII, flavone synthase II; UGT, UDP-glycosyltransferase; F3′5′H, flavonoid 3′,5′-Hydroxylase; TAT, tyrosine aminotransferase; RAS, rosmarinate synthase; CYP, cytochrome P450; DFR, dihydroflavonol reductase; ANS, anthocyanin synthase; 3-GT, flavonoid 3-O-glucosyltransferase; AAT, anthocyanin acyltransferase; 5-GT, anthocyanin 5-O-glucosyltransferase; MAT, Malonyl-CoA: anthocyanin malonyltransferase

Automatic matches of the figure's words to Homo sapiens gene names (unchecked): PAM, LRIT1, SHCBP1, TH, KRAS, HRAS, NRAS, COMT, LYST, SLC35A2, UGT1A, UGT1A1, UGT1A2P, UGT1A3, UGT1A4, UGT1A5, UGT1A6, UGT1A7, UGT1A8, UGT1A9, UGT1A10, UGT1A11P, UGT1A12P, UGT1A13P, UGT2A1, UGT2A2, UGT2A3, UGT2B4, UGT2B7, UGT2B10, UGT2B11, UGT2B15, UGT2B17, UGT2B24P, UGT2B25P, UGT2B26P, UGT2B27P, UGT2B28, UGT2B29P, UGT3A1, UGT3A2, UGT8, SERPINA1, SGTA, ACAT1, MAT1A, TYR
